IAPP (Homo sapiens): relations recorded in Comparative Toxicogenomics Database
Pathway Commons computed the links between genes from records about chemicals. Many just mean that two genes share a chemical or a treatment in the cited papers.

IAPP catalyses a step that precedes the step catalysed by GPX1 [PMID 8428933, 15184668, 23793354]; GPX2 [PMID 8428933, 23793354]; GSTP1 [PMID 15231573, 23793354]; GSTZ1 [PMID 1846734, 23793354]; MPO [PMID 23793354, 34085520]; SOD1 [PMID 19243126, 23793354]; SOD2 [PMID 22429591, 23793354].
IAPP changes the state of AKT1 [PMID 16204373, 23793354, 30296409]; ALB [PMID 23246481, 23793354]; AMY1A [PMID 23793354, 32714076]; APP [PMID 22906069, 23793354, 25211009]; AS3MT [PMID 23793354, 27721063]; ATM [PMID 23793354, 30296409]; ATP7A [PMID 21242307, 23793354]; ATP7B [PMID 21242307, 23793354]; BECN1 [PMID 20525898, 23793354]; BID [PMID 15799720, 16157298, 16647178, 21431366, 23793354]; BRD4 [PMID 23793354, 24759736]; CASP3 [PMID 9989825, 10936186, 12672908, 14505808, 14753751, 15242773 and 34 more]; CASP7 [PMID 23793354, 34077701]; CASP9 [PMID 12626342, 15876423, 20878536, 23793354, 25005833, 25108166 and 3 more]; CAV1 [PMID 21705337, 23793354, 25512378]; CAVIN1 [PMID 21705337, 23793354]; CCL2 [PMID 18303122, 23793354, 26766292, 33491125]; CCL21 [PMID 23793354, 33491125]; CCL25 [PMID 23793354, 33491125]; CCL26 [PMID 23793354, 33491125]; CCL5 [PMID 21963154, 23793354]; CD59 [PMID 12361925, 17045307, 23793354]; CDH1 [PMID 18791180, 23793354]; CDH5 [PMID 23793354, 24211779]; CDKN1A [PMID 23793354, 29486183].
IAPP changes the state of CEBPB [PMID 9378980, 23793354]; CLU [PMID 21242307, 23793354]; CTNNB1 [PMID 23793354, 24211779]; CXCL1 [PMID 23793354, 33491125]; CXCL5 [PMID 23793354, 33491125]; CXCL6 [PMID 23793354, 33491125]; CXCL8 [PMID 8969274, 15337792, 19706323, 20302854, 20457211, 23793354 and 3 more]; CYCS [PMID 20525898, 23793354]; DKK4 [PMID 23793354, 33491125]; EDN1 [PMID 14623829, 20021702, 23793354]; EIF4E [PMID 9545260, 23793354]; EIF4EBP1 [PMID 9545260, 23793354]; FGF2 [PMID 8849686, 23793354]; FGFR1 [PMID 8849686, 23793354]; FN1 [PMID 15086456, 23793354]; HMGB1 [PMID 17513788, 23793354]; HMOX1 [PMID 21552291, 23793354]; HPRT1 [PMID 7508562, 22539617, 23793354]; HSPA1A [PMID 17513788, 23793354]; ICAM1 [PMID 23793354, 28214884]; IKBKG [PMID 23793354, 30296409]; IL18 [PMID 18951874, 23793354]; IL1B [PMID 23793354, 29274434]; IL1R1 [PMID 16354686, 23793354]; IL22 [PMID 23793354, 33491125].
IAPP changes the state of IL6 [PMID 9378980, 10022265, 19457452, 19706323, 23793354, 24759736 and 4 more]; IL6ST [PMID 23793354, 33491125]; INS [PMID 16204373]; KEAP1 [PMID 23793354, 25742418]; LHB [PMID 23793354, 33491125]; MAP2K7 [PMID 23793354, 28939911]; MAP3K5 [PMID 23793354, 28939911]; MAPK8; MAPK9; MDM2 [PMID 21552291, 23793354]; MIF [PMID 23793354, 33491125]; MMP2 [PMID 15531749, 23793354]; MMP9 [PMID 15531749, 23793354]; MTOR [PMID 23793354, 30296409]; MYD88 [PMID 16354686, 23793354]; NFE2L2 [PMID 23793354, 24866057, 29486183]; NFKB1 [PMID 9378980, 9973483, 10022265, 11961005, 23793354]; NFKBIA [PMID 21347231, 23793354]; NOS3 [PMID 19105596, 23793354]; NOTCH1 [PMID 23793354, 25108166]; PARP1 [PMID 14505808, 15228596, 15876423, 18977016, 19557877, 19815691 and 12 more]; PIK3C3 [PMID 20525898, 23793354]; PTK2 [PMID 11181820, 11329530, 12177198, 12472888, 12642403, 14505808 and 49 more]; RELA [PMID 9378980, 9973483, 10022265, 11961005, 23793354, 24759736]; SELE [PMID 23793354, 28214884].
IAPP changes the state of SIRT1 [PMID 23793354, 25512378]; SOD1 [PMID 15096637, 15620721, 23793354, 31162603]; SP1 [PMID 19105596, 23793354]; SPP1 [PMID 23793354, 33491125]; SREBF2 [PMID 18032389, 23793354]; TNF [PMID 7539275, 11726202, 19926933, 23691207, 23793354, 26766292 and 1 more]; TNFRSF1A [PMID 15550384, 23793354, 33491125]; TNFSF13B [PMID 23793354, 33491125]; TP53 [PMID 15242773, 21552291, 23793354]; TRAF6 [PMID 16354686, 23793354]; VCAM1 [PMID 23793354, 28214884]; VDAC1 [PMID 20937774, 23793354, 28343033]; VDAC2 [PMID 23793354, 29229420]; VEGFA [PMID 19910455, 23793354]; XBP1 [PMID 23793354, 23885834].
IAPP controls consumption of diaziquone [PMID 23793354]; diquat [PMID 23793354]; menadione [PMID 23793354]; paraquat [PMID 23793354].
IAPP controls expression of IRS2 [PMID 16204373]; JUN.
IAPP controls production of hydrogen peroxide [PMID 23793354].
IAPP has its state changed by ATOX1 [PMID 23793354, 32278528]; ATP7A [PMID 11350187, 14985339, 15467011, 15923132, 21336677, 23345593 and 5 more]; ATP7B [PMID 16549536, 23793354, 24368744, 24522273, 32278528]; CLDN3 [PMID 23053666, 23793354]; CLDN4 [PMID 23053666, 23793354]; IDE; MTHFR [PMID 23793354, 24583748]; SCO1 [PMID 21563821, 23793354]; SCO2 [PMID 21563821, 23345593, 23793354]; SELENBP1 [PMID 23720494, 23793354]; SLC31A1 [PMID 23793354, 25594011, 32278528]; SLC31A2 [PMID 23793354, 24522273]; SMIM1 [PMID 23720494, 23793354].
IAPP is affected by 2-palmitoylglycerol [PMID 37199045]; Copper [PMID 23793354, 24719342]; EUK-134 [PMID 23528352]; Kukoamine A [PMID 31267354]; Kukoamine B [PMID 31267354]; LY294002 [PMID 16204373]; Rosiglitazone [PMID 16204373]; Zinc deficiency [PMID 24719342]; aflatoxin B1 [PMID 27153756]; all-trans-retinoic acid [PMID 31600526]; bisphenol A [PMID 28505145, 31601247]; propanal [PMID 26079696]; trichostatin A [PMID 24935251]; valproic acid [PMID 23179753].